Pathway figure: Novel condition of mild electrical stimulation exerts immunosuppression via hydrogen peroxide production that controls multiple signaling pathway
Paper: A novel condition of mild electrical stimulation exerts immunosuppression via hydrogen peroxide production that controls multiple signaling pathway. Mariam Piruzyan, et al. PLoS One. 2020;15(6):e0234867. PMC7307747, F7
Text mining of the figure suggests these Homo sapiens genes: NFATC1, NFATC2, NFATC3, NFATC4, NFAT5, HMOX1, IL2, NFKB1, NFKB2, REL, RELA, RELB

Caption: Therapeutic use of electric current has been practiced for various kinds of inflammation, and the mechanism was thought to be its analgesic effect or by blood flow improvement []. It is well known that in an electrolytic reaction, electrical current generates H2O2 from water [], and as shown in our study, this reaction might also occur in electrical stimulation used for therapeutic purposes. While many reports indicate that reactive oxygen species (ROS), such as H2O2, exerts pro-inflammatory effects through activation of NF-κB, more recent studies have shown that ROS are not only responsible for inducing inflammation, but also have potent anti-inflammatory properties [, ]. Increase in intracellular concentration of H2O2 have been demonstrated to diminish TLR4-induced activation of NF-κB and production of pro-inflammatory cytokines in neutrophils, epithelial cells and other cell populations []. Aside from T cells and primary splenocytes, MES5500 was also able to reduce the inflammatory cytokine expression in other cells such as MG6 (microglia), SHSY5Y (neuroblastoma lineage) () and HeLa cells (). MES5500 did not have any effect at the basal state of these cells, indicating the safety of the treatment, and it modulated the excess reaction after inflammatory reagent stimulation. Moreover, MES5500 reduced the induction of IL-1β upon stimulation of these cells with lipopolysaccharide (LPS), an immune activator that binds to Toll-like receptor (TLR) 4 (). These data consolidate our findings that MES5500 has immune suppressor effect.
